Drug: Lifitegrast sodium (USAN)
KEGG drug D10392

## Properties
Formula: C29H23Cl2N2O7S. Na
Exact mass: 636.0501
Mol weight: 637.46

## Efficacy
Anti-inflammatory, Lymphocyte function-associated antigen-1 antagonist

## Targets
ITGAL (CD11A)

## Pathways of the targets
Rap1 signaling pathway (hsa04015)
Cell adhesion molecule (CAM) interaction (hsa04514)
Natural killer cell mediated cytotoxicity (hsa04650)
Leukocyte transendothelial migration (hsa04670)
Regulation of actin cytoskeleton (hsa04810)

## Classification
Anatomical Therapeutic Chemical (ATC) classification > S SENSORY ORGANS > S01 OPHTHALMOLOGICALS > S01X OTHER OPHTHALMOLOGICALS > S01XA Other ophthalmologicals > S01XA25 Lifitegrast
Target-based classification of drugs > Cell surface molecules and ligands > Cell adhesion molecules: other families > Integrins > ITGAL (CD11A)

## Comment
Treatment of ocular inflammatory diseases (keratoconjuctivitis sicca)
ATC code: S01XA25
Chemical structure group: DG01389
Product (DG01389): D10374<US>

## Cross-references
CAS: 1119276-80-0
PubChem: 172232485
